CXCR6: pathway-derived functional interactions
Reactome functional interaction network. Organism: Homo sapiens.

- CXCR6 acts on [activation] GRK6.
- CXCR6 is functionally linked, without direction, to [same complex, shared input] CCL18, CCL20, CCL21, CCL26, CCL27, CX3CL1, CXCL16, GNAI1, GNAI2, GNAI3, GNAT3, GNB1, GNG2.
- CXCR6 is functionally linked, without direction, to [same complex] GNA15, GNB3, GNG10, GNG12, GNG3, GNG4, GNG5, GNG7, GNG8.
- CXCR6 is inhibited by (-) [inhibition] GPSM1, GPSM3.